N/A, Neurodegeneration leads to Encephalitis
Key event relationship 2287, AOP-Wiki
Upstream event: N/A, Neurodegeneration
Downstream event: Encephalitis

Taxa (evidence): human (high)
Life stages: Adults (moderate)
Sex: Mixed (moderate)

Part of:
- Binding of Sars-CoV-2 spike protein to ACE 2 receptors expressed on brain cells (neuronal and non-neuronal) leads to neuroinflammation resulting in encephalitis (AOP 374)
- Neuron defect induced early behavioral change (AOP 471)

Description:
Intracerebral inoculation with CoV-OC43 in susceptible mice was found to cause acute encephalitis, with neuronal cell death by necrosis and apoptosis (de Assis et al. 2020; Jacomy H, et al. 2006).

References:
de Assis et al. Respiratory Syndrome Coronavirus Infections: Possible Mechanisms of Neurological Implications-A Systematic Review. Front Neurol. 2020 Aug 21;11:864.
Jacomy H, et al. Human coronavirus OC43 infection induces chronic encephalitis leading to disabilities in BALB/C mice. Virology. (2006) 349:335–46.